Mimicry of extrapulmonary tuberculosis with autoimmune diseases
Syphilis and Tuberculosis as Mimickers of Autoimmune Diseases: Diagnostic Overlap and Surveillance Implications in Mexico. Gustavo Esteban Lugo-Zamudio, et al. Diseases. 2025 Oct;13(10). PMC12563065, F3

Pathway of mimicry of extrapulmonary tuberculosis with autoimmune diseases. (A) Infection stage, (B) atypical clinical manifestations, and (C) mimicking autoimmune diseases. Created in BioRender. https://BioRender.com/ptz1lve
